# Membrane-initiated progesterone signaling pathway
KEGG network element N01356, Homo sapiens
Type: Reference

Definition
P4 -> mPR -> PI3K -> PIP3 -> AKT

Steps
1) P4 (Progesterone) activates mPR (PAQR7, PAQR8, PAQR5).
2) mPR activates PI3K (PIK3CA, PIK3CB, PIK3CD).
3) PI3K leads to PIP3 (Phosphatidylinositol-3, 4, 5-trisphosphate).
4) PIP3 activates AKT (AKT1, AKT2, AKT3).

Perturbants
  C00410 (P4)  Progesterone

Metabolites
  Phosphatidylinositol-3,4,5-trisphosphate (C05981)

Genes
  PAQR7; progestin and adipoQ receptor family member 7 (GeneID 164091)
  PAQR8; progestin and adipoQ receptor family member 8 (GeneID 85315)
  PAQR5; progestin and adipoQ receptor family member 5 (GeneID 54852)
  PIK3CA; phosphatidylinositol-4,5-bisphosphate 3-kinase catalytic subunit alpha (GeneID 5290)
  PIK3CB; phosphatidylinositol-4,5-bisphosphate 3-kinase catalytic subunit beta (GeneID 5291)
  PIK3CD; phosphatidylinositol-4,5-bisphosphate 3-kinase catalytic subunit delta (GeneID 5293)
  AKT1; AKT serine/threonine kinase 1 (GeneID 207)
  AKT2; AKT serine/threonine kinase 2 (GeneID 208)
  AKT3; AKT serine/threonine kinase 3 (GeneID 10000)

Network maps
  PI3K signaling (cancer) (nt06214)

References
  Boonyaratanakornkit V et al. Extranuclear signaling by sex steroid receptors and clinical implications in breast cancer. Mol Cell Endocrinol 466:51-72 (2018) doi:10.1016/j.mce.2017.11.010
  Pedroza DA et al. Classical and Non-Classical Progesterone Signaling in Breast Cancers. Cancers (Basel) 12:2440 (2020) doi:10.3390/cancers12092440
  Thomas P. Characteristics of membrane progestin receptor alpha (mPRalpha) and progesterone membrane receptor component 1 (PGMRC1) and their roles in mediating rapid progestin actions. Front Neuroendocrinol 29:292-312 (2008) doi:10.1016/j.yfrne.2008.01.001
